Curated chemical-gene interactions, Comparative Toxicogenomics Database
Organism: Homo sapiens

The compound results in decreased activity of protein:
- ABCB11, ABCC3, ABCC4, CYP3A4, SLC10A1, SULT2A1, UGT1A3, UGT2B7 (PMID 39023798)
- CA2 (PMID 16858005)
- SLC12A2 (PMID 29959396)
- TPMT (PMID 8866635)

The compound results in decreased secretion of protein:
- IL10, IL6, TNF (PMID 16612254)

The compound results in increased activity of protein:
- HSF1 (PMID 34170685)
- REN (PMID 11046100)

The compound results in increased expression of protein modified form:
- AGT (PMID 18081357)

The compound binds to protein:
- ALB (PMID 15640375)

The compound affects the expression of mRNA:
- HLA-B (PMID 25811541)

The compound results in decreased expression of protein:
- NPPA (PMID 2146706)

The compound results in increased expression of protein:
- REN (PMID 3530574)

The compound results in increased expression of mRNA:
- UGT1A1 (PMID 18227147)

Interactions in context:
- the compound promotes the reaction [ABCC2 protein affects the transport of estradiol-17 beta-glucuronide] (PMID 12704183)
- the compound inhibits the reaction [ABCC3 protein affects the transport of estradiol-17 beta-glucuronide] (PMID 12704183)
- ABCC4 protein results in increased transport of the compound (PMID 17939016)
- bucolome inhibits the reaction [the compound binds to ALB protein] (PMID 15640375)
- [bucolome inhibits the reaction [the compound binds to ALB protein]] which affects the abundance of the compound (PMID 15640375)
- the compound inhibits the reaction [Ethinyl Estradiol results in increased expression of REN protein] (PMID 11095476)
- Indomethacin inhibits the reaction [the compound results in increased expression of REN protein] (PMID 3530574, 4028619)
- Ketoprofen inhibits the reaction [the compound results in increased activity of REN protein] (PMID 1924052)
- Sulindac inhibits the reaction [the compound results in increased expression of REN protein] (PMID 4028619)
- the compound inhibits the reaction [SLC12A2 protein results in increased uptake of Rubidium] (PMID 29959396)
- the compound inhibits the reaction [SLC12A5 protein results in increased import of Thallium] (PMID 20086212)
- the compound inhibits the reaction [SLC22A11 protein affects the transport of estrone sulfate] (PMID 10660625)
- the compound inhibits the reaction [SLC22A7 protein results in increased transport of Tetracycline] (PMID 15901346)
- the compound inhibits the reaction [SLC22A8 protein affects the transport of estrone sulfate] (PMID 11306713)
- UGT1A10 protein results in increased glucuronidation of the compound (PMID 15117964)
- UGT1A3 protein results in increased glucuronidation of the compound (PMID 15117964)
- UGT1A7 protein results in increased glucuronidation of the compound (PMID 15117964)
- UGT1A8 protein results in increased glucuronidation of the compound (PMID 15117964)

Effects on cell and tissue processes:
- the compound results in increased cell death, in Skin, Keratinocytes, Cell Line (PMID 12147042)
- the compound inhibits the reaction [F2 protein results in increased cell population proliferation], in Skin, Fibroblasts (PMID 2071675)
- the compound inhibits the reaction [IGF1 protein results in increased cell population proliferation], in Skin, Fibroblasts (PMID 2071675)
- the compound inhibits the reaction [Tetradecanoylphorbol Acetate results in increased cell population proliferation], in Skin, Fibroblasts (PMID 2071675)
- the compound inhibits the reaction [TNF protein results in increased cell population proliferation], in Skin, Fibroblasts (PMID 2071675)
- the compound results in decreased glomerular filtration, in Kidney (PMID 7886407)
- the compound inhibits the reaction [Sodium Chloride deficiency results in increased monoatomic ion transport], in Erythrocytes, Cells, Cultured (PMID 3826359)
- the compound results in increased positive regulation of urine volume, in Urine (PMID 19843838, 8845538)
- the compound results in increased positive regulation of urine volume, in Kidney (PMID 8026000)
- Ketoprofen inhibits the reaction [the compound results in increased positive regulation of urine volume], in Urinary Tract (PMID 1924052)
- [the compound co-treated with Angiotensin-Converting Enzyme Inhibitors] results in decreased regulation of blood pressure, in Cardiovascular System (PMID 6089308)
- the compound results in decreased regulation of blood pressure, in Cardiovascular System (PMID 357764)
- [Methyldopa co-treated with Hydralazine co-treated with the compound co-treated with Metolazone co-treated with Propranolol] results in decreased regulation of blood pressure, in Cardiovascular System (PMID 635611)
- [the compound co-treated with Isoproterenol co-treated with Propranolol] results in increased regulation of heart rate, in Heart (PMID 226305)
- [the compound co-treated with Isoproterenol] results in increased regulation of heart rate, in Heart (PMID 226305)
- the compound inhibits the reaction [[azaspiracid affects regulation of voltage-gated chloride channel activity] which results in increased export of Chlorides], in HEK293 Cells (PMID 33512997)
- the compound inhibits the reaction [[azaspiracid affects regulation of voltage-gated chloride channel activity] which results in increased voltage-gated channel activity], in HEK293 Cells (PMID 33512997)
- AGT protein inhibits the reaction [Angiotensin-Converting Enzyme Inhibitors promotes the reaction [the compound results in increased renal sodium excretion]], in Kidney (PMID 1633064)
- Angiotensin-Converting Enzyme Inhibitors promotes the reaction [the compound results in increased renal sodium excretion], in Kidney (PMID 1633064)
- Cilazapril promotes the reaction [the compound results in increased renal sodium excretion], in Kidney (PMID 8219659)
- [the compound co-treated with Spironolactone] results in increased renal sodium excretion, in Urine (PMID 844248)
- the compound results in increased renal sodium excretion, in Urine (PMID 21368750, 844248)
- the compound results in increased renal sodium excretion, in Urinary Tract (PMID 1924052)
- the compound results in increased renal sodium excretion, in Kidney (PMID 1633064, 1638713, 2596536)
- Indomethacin inhibits the reaction [the compound results in increased renal sodium excretion], in Urine (PMID 844248)
- Indomethacin inhibits the reaction [the compound results in increased renal sodium excretion], in Kidney (PMID 2596536)
- [Propranolol co-treated with the compound] results in decreased renal sodium excretion, in Urine (PMID 6476994)
- Sulindac inhibits the reaction [the compound results in increased renal sodium excretion], in Kidney (PMID 4028619)

Compound: Furosemide (MeSH D005665)
